Development of Multidrug Resistance in Acute Myeloid Leukemia Is Associated with Alterations of the LPHN1/GAL-9/TIM-3 Signaling Pathway
Development of Multidrug Resistance in Acute Myeloid Leukemia Is Associated with Alterations of the LPHN1/GAL-9/TIM-3 Signaling Pathway. Zuzana Kocibalova, et al. Cancers (Basel). 2021 Jul;13(14):3629. PMC8304048, F10

Hypothesis of galectin-9 truncation in modulating its function. Truncating the linker peptide by splicing exons 5 and/or 6 can modulate the distance at which the divalent lectin is able to link two specific sites. C-CRD truncation (splicing of exon 10) may alter the specificity of oligosugars. The protein variant X5 appears to be a monovalent lectin and can either label sites with specific ligands for further interactions or, conversely, block them before they can interact with divalent lectins, thereby preventing efficient cross-linking.
